MNXR110758: HMR 0954

Reaction: (5Z,8Z,11Z,14Z)-eicosatetraenoate (MNXM1107770) + H(+) (MNXM1) + O2 (MNXM735438) + NADPH (MNXM738702) = NADP(+) (MNXM5) + 14,15-epoxy-(5Z,8Z,11Z)-eicosatrienoate (MNXM6053) + H2O (WATER)
Mass and charge balanced.
Compounds:
- (5Z,8Z,11Z,14Z)-eicosatetraenoate (MNXM1107770; chebi:32395), C20H31O2, charge -1, SMILES CCCCC/C=C\C/C=C\C/C=C\C/C=C\CCCC(=O)[O-]
- H(+) (MNXM1; mnx:PROTON), H, charge 1, SMILES [H+]
- O2 (MNXM735438; chebi:15379), O2, charge 0, SMILES O=O
- NADPH (MNXM738702; chebi:57783), C21H26N7O17P3, charge -4, SMILES NC(=O)C1=CN([C@@H]2O[C@H](COP(=O)([O-])OP(=O)([O-])OC[C@H]3O[C@@H](N4C=NC5=C4N=CN=C5N)[C@H](OP(=O)([O-])[O-])[C@@H]3O)[C@@H](O)[C@H]2O)C=CC1
- NADP(+) (MNXM5; chebi:58349), C21H25N7O17P3, charge -3, SMILES NC(=O)C1=CC=C[N+]([C@@H]2O[C@H](COP(=O)([O-])OP(=O)([O-])OC[C@H]3O[C@@H](N4C=NC5=C4N=CN=C5N)[C@H](OP(=O)([O-])[O-])[C@@H]3O)[C@@H](O)[C@H]2O)=C1
- 14,15-epoxy-(5Z,8Z,11Z)-eicosatrienoate (MNXM6053; chebi:84024), C20H31O3, charge -1, SMILES CCCCCC1OC1C/C=C\C/C=C\C/C=C\CCCC(=O)[O-]
- H2O (WATER; mnx:WATER), H2O, charge 0, SMILES [H]O[H]
EC numbers: 1.14.14.-; 1.14.14.1 (unspecific monooxygenase)

The same reaction in each source database:
- BiGG HMR_0954 (HMR 0954): H2O H2O + Nicotinamide adenine dinucleotide phosphate + 14,15-EET = H+ + Nicotinamide adenine dinucleotide phosphate - reduced + O2 O2 + Arachidonic acid
- KEGG R07048: Arachidonate + Oxygen + NADPH + H+ <=> 14,15-EET + NADP+ + H2O
- ModelSEED rxn04854 (R07048): NADPH + O2 + H+ + Arachidonate = H2O + NADP + 14,15-EET
